A human gene variant entry

[Variations]
- mutations; OmimVar: 605313

[Networks]
- Spliceosome (nt06547)

[Diseases]
- Thrombocytopenia-absent radius syndrome (H01847)

Name of this variant: RBM8A mutation
KEGG variant 9939v1, Homo sapiens
Type: Loss of function
Gene: RBM8A  RNA-binding protein 8A

[References]
- Albers CA et al. Compound inheritance of a low-frequency regulatory SNP and a rare null mutation in exon-junction complex subunit RBM8A causes TAR syndrome. Nat Genet 44:435-9, S1-2 (2012) doi:10.1038/ng.1083
